D-myo-inositol (1,4,5)-trisphosphate degradation

Organism: Homo sapiens
Source: HumanCyc (Pathway Commons 12) PWY-6363

D-myo-inositol (1,4,5)-trisphosphate is a secondary messenger molecule used in signal transduction and lipid signaling. It mediates the biological response of a large number of hormones and neurotransmitters in target cells by regulating calcium release from intracellular stores. D-myo-inositol (1,4,5)-trisphosphate is synthesized by hydrolysis of phosphatidylinositol 4,5-bisphosphate (PIP2), a phospholipid that is located in the plasma membrane, by the action of phospholipase C, as described in D-myo-inositol (1,4,5)-trisphosphate biosynthesis. Once formed, the levels of D-myo-inositol (1,4,5)-trisphosphate are tightly regulated by two mechanisms. In the first mechanism, which is described in this pathway, the compound is dephosphorylated in three successive steps, via D-myo-inositol (1,4)-bisphosphate and 1D-myo-inositol (4)-monophosphate (PMID 6285891, 6095097), providing myo-inositol that can be recycled to the plasma membrane as phosphatidylinositol. In the second mechanism, D-myo-inositol (1,4,5)-trisphosphate is phosphorylated further to generate additional phosphoinositol compounds, many of which play key roles in various cellular processes (see D-myo-inositol (1,3,4)-trisphosphate biosynthesis).
PMID: 3010126

Steps in order:

Step 1: D-myo-inositol (1,4,5)-trisphosphate + H2O → D-myo-inositol (1,4)-bisphosphate + phosphate
Inputs: D-myo-inositol (1,4,5)-trisphosphate + H2O
Outputs: D-myo-inositol (1,4)-bisphosphate + phosphate
Compartment: cytosol
Catalyst: 5PTASE (INPP5B) | synaptojanin 2 (SYNJ2) | inositol polyphosphate 5-phosphatase OCRL1 | synaptojanin 1 (SYNJ1) | SKIP (INPP5K) | phosphatidylinositol-4,5-bisphosphate 5-phosphatase, A (INPP5J) | 5PTASE (INPP5A) | SHIP2 (INPPL1) | phosphatidylinositide phosphatase SAC2 (INPP5F) (EC 3.1.3.56)
PMID: 1718960, 9388224, 7761412, 8552192, 10593988, 10753883, 8383126
Followed by: step 2

Step 2: D-myo-inositol (1,4)-bisphosphate + H2O → 1D-myo-inositol (4)-monophosphate + phosphate
Inputs: D-myo-inositol (1,4)-bisphosphate + H2O
Outputs: 1D-myo-inositol (4)-monophosphate + phosphate
Compartment: cytosol
Catalyst: IPPASE (INPP1) (EC 3.1.3.57)
PMID: 8390685
Followed by: step 3

Step 3: 1D-myo-inositol (4)-monophosphate + H2O → myo-inositol + phosphate
Inputs: H2O + 1D-myo-inositol (4)-monophosphate
Outputs: myo-inositol + phosphate
Compartment: cytosol
Catalyst: myo-inositol monophosphatase 2 | inositol monophosphatase 1 monomer (IMPA1) | inositol monophosphatase 3 (BPNT2) | inositol monophosphatase 1; activated by Mg2+ | inositol monophosphatase 2 monomer (IMPA2) (EC 3.1.3.25)
Where:
  myo-inositol monophosphatase 2 = complex of 2 inositol monophosphatase 2 monomer (IMPA2)
  inositol monophosphatase 1 = complex of 2 inositol monophosphatase 1 monomer (IMPA1)
PMID: 17068342

Participating genes (13): BPNT2, IMPA1, IMPA2, INPP1, INPP5A, INPP5B, INPP5F, INPP5J, INPP5K, INPPL1, OCRL, SYNJ1, SYNJ2